RHEA:22956: plasmanylethanolamine desaturase

Enzyme classification: EC 1.14.19.77, plasmanylethanolamine desaturase
Equation: a 1-(1,2-saturated alkyl)-2-acyl-sn-glycero-3-phosphoethanolamine + 2 Fe(II)-[cytochrome b5] + O2 + 2 H(+) = a 1-O-(1Z-alkenyl)-2-acyl-sn-glycero-3-phosphoethanolamine + 2 Fe(III)-[cytochrome b5] + 2 H2O
Left side:
- a 1-(1,2-saturated alkyl)-2-acyl-sn-glycero-3-phosphoethanolamine [1-(α,β-saturated alkyl)-2-acyl-sn-glycero-3-phosphoethanolamine zwitterion]: CHEBI:75028; formula C8H16NO7PR2, charge 0; SMILES *CCOC[C@H](COP(=O)([O-])OCC[NH3+])OC(*)=O
- O2 [dioxygen]: CHEBI:15379; formula O2, charge 0; SMILES O=O
- 2 x Fe(II)-[cytochrome b5]: GENERIC:10438; reactive part Fe(2+) (CHEBI:29033)
- 2 x H(+) [hydron]: CHEBI:15378; formula H, charge 1; SMILES [H+]
Right side:
- a 1-O-(1Z-alkenyl)-2-acyl-sn-glycero-3-phosphoethanolamine [1-(Z)-alk-1-enyl-2-acyl-sn-glycero-3-phosphoethanolamine zwitterion]: CHEBI:77290; formula C8H14NO7PR2, charge 0; SMILES */C=C\OC[C@H](COP(=O)([O-])OCC[NH3+])OC(*)=O
- 2 x Fe(III)-[cytochrome b5]: GENERIC:10439; reactive part Fe(3+) (CHEBI:29034)
- 2 x H2O [water]: CHEBI:15377; formula H2O, charge 0; SMILES O
Reaction SMILES (left to right): *CCOC[C@H](COP(=O)([O-])OCC[NH3+])OC(*)=O.[Fe+2].[Fe+2].O=O.[H+].[H+]>>*/C=C\OC[C@H](COP(=O)([O-])OCC[NH3+])OC(*)=O.[Fe+3].[Fe+3].[H]O[H].[H]O[H]
Status: approved, chemically balanced.
Gene Ontology function: GO:0050207 plasmanylethanolamine desaturase activity
Cross-references: MetaCyc RXN-17732; KEGG R04571
General form of 4 reaction(s):
- a 1-O-hexadecyl-2-acyl-sn-glycero-3-phosphoethanolamine + 2 Fe(II)-[cytochrome b5] + O2 + 2 H(+) = a 1-O-(1Z-hexadecenyl)-2-acyl-sn-glycero-3-phosphoethanolamine + 2 Fe(III)-[cytochrome b5] + 2 H2O (RHEA:61960)
- a 1-O-octadecyl-2-acyl-sn-glycero-3-phosphoethanolamine + 2 Fe(II)-[cytochrome b5] + O2 + 2 H(+) = a 1-O-(1Z-octadecenyl)-2-acyl-sn-glycero-3-phosphoethanolamine + 2 Fe(III)-[cytochrome b5] + 2 H2O (RHEA:61964)
- a 1-O-(9Z-octadecenyl)-2-acyl-sn-glycero-3-phosphoethanolamine + 2 Fe(II)-[cytochrome b5] + O2 + 2 H(+) = a 1-O-(1Z,9Z-octadecadienyl)-2-acyl-sn-glycero-3-phosphoethanolamine + 2 Fe(III)-[cytochrome b5] + 2 H2O (RHEA:61968)
- 1-O-(13-methyltetradecyl)-2-(13-methyltetradecanoyl)-sn-glycero-3-phosphoethanolamine + 2 Fe(II)-[cytochrome b5] + O2 + 2 H(+) = 1-O-(1Z-13-methyltetradecenyl)-2-(13-methyltetradecanoyl)-sn-glycero-3-phosphoethanolamine + 2 Fe(III)-[cytochrome b5] + 2 H2O (RHEA:61972)

Enzymes curated in Swiss-Prot (4 proteins, 4 organisms):
- Homo sapiens (Human): PEDS1, Plasmanylethanolamine desaturase 1 (A5PLL7; physiological direction left-to-right; experimental; PMID:31604315, PMID:32209662)
- Mus musculus (Mouse): Peds1, Plasmanylethanolamine desaturase 1 (Q99LQ7; physiological direction left-to-right; experimental; PMID:32209662)
- Myxococcus xanthus: carF, Plasmanylethanolamine desaturase (Q9AE87; physiological direction left-to-right; experimental; PMID:31604315)
- Bos taurus (Bovine): PEDS1, Plasmanylethanolamine desaturase 1 (A6QLM0; physiological direction left-to-right; by similarity)

Literature: PMID:5550967, PMID:31604315, PMID:235322, PMID:4144394, PMID:4403444, PMID:4150797
